gamma-Tocopherol
KEGG compound C02483

## Properties
- Formula: C28H48O2
- Exact mass: 416.3654
- Mol weight: 416.68

## Reactions
- S-Adenosyl-L-methionine + gamma-Tocopherol <=> S-Adenosyl-L-homocysteine + alpha-Tocopherol (R07236, EC 2.1.1.95)
- 2,3-Dimethyl-5-phytylquinol <=> gamma-Tocopherol (R07502, EC 5.5.1.24)

## Pathways
- Ubiquinone and other terpenoid-quinone biosynthesis (map00130)
- Metabolic pathways (map01100)
- Biosynthesis of secondary metabolites (map01110)
- Biosynthesis of cofactors (map01240)

## Modules
- Tocopherol/tocotorienol biosynthesis, homogentisate + phytyl/geranylgeranyl-PP => tocopherol/tocotorienol (M00112)

## Classification
- Lipids > PR  Prenol lipids > PR02 Quinones and hydroquinones > PR0202 Vitamin E

## Cross-references
- CAS: 54-28-4
- PubChem: 5496
- ChEBI: 18185
- LIPIDMAPS: LMPR02020065
- KNApSAcK: C00029470
- J-GLOBAL: J213.540J
